EC_Silva_AJP2007_0 (Physiome JSim model)

MODEL NUMBER: 0101 MODEL NAME: EC_Silva_AJP2007 SHORT DESCRIPTION: A mathematical model of plasma membrane electrophysiology and calcium dynamics in vascular endothelial cells. DETAILED DESCRIPTION: A mathematical model of plasma membrane electrophysiology and calcium dynamics in vascular endothelial cells. Am J Physiol Cell Physiol 293:C277-C293, 2007. Vascular endothelial cells (ECs) modulate smooth muscle cell (SMC) contractility, assisting in vascular tone regulation. Cytosolic Ca2+ concentration ([Ca2+]i) and membrane potential (Vm) play important roles in this process by controlling EC-dependent vasoactive signals and intercellular communication. The present mathematical model integrates plasmalemma electrophysiology and Ca2+ dynamics to investigate EC responses to different stimuli and the controversial relationship between [Ca2+]i and Vm. The model contains descriptions for the intracellular balance of major ionic species and the release of Ca2+ from intracellular stores. It also expands previous formulations by including more detailed transmembrane current descriptions. The model reproduces Vm responses to volume-regulated anion channel (VRAC) blockers and extracellular K+ concentration ([K+]o) challenges, predicting 1) that Vm changes upon VRAC blockade are [K+]o dependent and 2) a biphasic response of Vm to increasing [K+]o. Simulations of agonist-induced Ca2+ mobilization replicate experiments under control and Vm hyperpolarization blockade conditions. They show that peak [Ca2+]i is governed by store Ca2+ release while Ca2+ influx (and consequently Vm) impacts more the resting and plateau [Ca2+]i. The Vm sensitivity of rest and plateau [Ca2+]i is dictated by a [Ca2+]i 'buffering' system capable of masking the Vm-dependent transmembrane Ca2+ influx. The model predicts plasma membrane Ca2+-ATPase and Ca2+ permeability as main players in this process. The heterogeneous Vm impact on [Ca2+]i may elucidate conflicting reports on how Vm influences EC Ca2+. The present study forms the basis for the development of multicellular EC-SMC models that can assist in understanding vascular autoregulation in health and disease. Silva HS, Kapela A, Tsoukias NM. Dept. of Biomedical Engineering, Florida International University, 10555 W. Flagler St., TEC 2674, Miami, FL 33174, USA.
SHORTCOMINGS/GENERAL COMMENTS: - Specific inadequacies or next level steps
KEY WORDS: calcium dynamics, gap junctions, ion channels, microcirculation, Endothelium, norepinephrine, electrophysiology, membrane potential, vascular tone regulation, calcium influx pathway(s), plasma membrane Ca2+-ATPase
REFERENCES: Silva HS, Kapela A, Tsoukias NM: A mathematical model of plasma membrane electrophysiology and calcium dynamics in vascular endothelial cells. Am J Physiol Cell Physiol 293:C277-C293, 2007
Kapela A, Bezerianos A, Tsoukias NM.: A mathematical model of Ca2+ dynamics in rat mesenteric smooth muscle cell: agonist and NO stimulation, J Theor Biol 253:238-260, 2008
Kapela A, Bezerianos A, Tsoukias NM: A mathematical model of vasoreactivity in rat mesenteric arterioles: I. Myoendothelial communication, MICROCIRC 16:8,(694-U69), 2009
REVISION HISTORY: Original Author : Kapela, Adam Date: 09/02/2010 Revised by : BEJ Date: 11/3/10 Revision: 1) Add and update comments 2) Label plot page 3) description of revision


Rules and equations
- eI_CaP = eI_CaPbar * eCa_i^1.4 / (eCa_i^1.4 + eK_mCaP^1.4)
- eI_IP3R = eI_IP3Rmax * abs(eIP3)^3.8 / (abs(eIP3)^3.8 + eK2IP3R^3.8 * 3.98107e-12) / ((eCa_i / eK3IP3 * 0.001)^3.8 + 1) * (eCa_s - eCa_i * 1e-06)
- eI_SERCA = eI_SERCAmax * (eCa_i / (eKh_SERCA + eCa_i))^2
- eI_ERleak = ekERleak * (eCa_s - eCa_i * 1e-06)^2
- eI_SOC = eI_SOCNa + eI_SOCCa
- eI_SOCCa = {eA_m * ePSOCCa * z_Ca * F * (eCa_i - Ca_o * 1000000) * ePoSOC if eV_m = 0; otherwise eA_m * ePSOCCa * z_Ca^2 * F^2 / (R * temp) * eV_m * (eCa_i - Ca_o * exp(eV_m * z_Ca * F / (R * temp) * (-1)) * 1000000) / (1 - exp(eV_m * z_Ca * F / (R * temp) * (-1))) * ePoSOC} * 1e-06
- eI_SOCNa = {eA_m * ePSOCNa * z_Na * F * (eNa_i - Na_o) * ePoSOC if eV_m = 0; otherwise eA_m * ePSOCNa * z_Na^2 * F^2 / (R * temp) * eV_m * (eNa_i - Na_o * exp(eV_m * z_Na * F / (R * temp) * (-1))) / (1 - exp(eV_m * z_Na * F / (R * temp) * (-1))) * ePoSOC}
- eI_NSC = eI_NSCNa + eI_NSCCa + eI_NSCK
- eI_NSCNa = {eA_m * ePNSCNa * z_Na * F * (eNa_i - Na_o) if eV_m = 0; otherwise eA_m * ePNSCNa * z_Na^2 * F^2 / (R * temp) * eV_m * (eNa_i - Na_o * exp(eV_m * z_Na * F / (R * temp) * (-1))) / (1 - exp(eV_m * z_Na * F / (R * temp) * (-1)))}
- eQGIP3ss = {5.5e-08 if time > 20; otherwise 0}
- eA_m = eC_m / 1
- RT_F = R * temp / F
- eE_Ca = RT_F / z_Ca * ln(Ca_o / eCa_i * 1000000)
- eE_Na = RT_F / z_Na * ln(Na_o / eNa_i)
- eE_K = RT_F / z_K * ln(K_o / eK_i)
- eE_Cl = RT_F / z_Cl * ln(Cl_o / eCl_i)
- eg_maxK_i = eG_K_i * K_o^0.5
- edV_i = eV_m - eE_K
- egCaCCbar = egmaxCaCC / (1 + exp((eV_m - eE05CaCC) / esCaCC * (-1)))
- d(eV_m)/dt = 1 / eC_m * eI_tot * (-1000)
- d(egCaCC)/dt = (egCaCCbar - egCaCC) / etauCaCC * 1000
- etauCaCC = 386.2 * exp(((eV_m - 19.9) / 88.9)^2 * (-1))
- d(eIP3)/dt = (eQGIP3 - ekDIP3 * eIP3) * 1000
- ePoSOC = 0.25 / (1 + (eCa_s / eKSOCact)^3.2) + eaSOCact
- ePSOCNa = ePSOCNamax / (1 + (Ca_o / eKdSOC)^0.622)
- d(eQGIP3)/dt = (eQGIP3ss - eQGIP3) / etau_IP3 * 1000
- ePNSCNa = ePNSCNamax / (1 + (Ca_o / eKdNSC)^enNSC)
- eFi_F = exp(egamma * eV_m * F / (R * temp))
- eFi_R = exp((egamma - 1) * eV_m * F / (R * temp))
- eI_Catotm = eI_SOCCa - eI_NaCa * 2 + eI_CaP + eI_NSCCa
- eI_Natotm = eI_NaKCl_Cl * (-0.5) + eI_SOCNa + eI_NaK * 3 + eI_NaCa * 3 + eI_NSCNa
- eI_Ktotm = eI_NaKCl_Cl * (-0.5) + eI_SKCa + eI_IKCa + eI_K_i + eI_NSCK - eI_NaK * 2
- eI_Cltotm = eI_NaKCl_Cl + eI_VRAC + eI_CaCC
- d(eCa_b)/dt = (ekBon * eCa_i * (eBT - eCa_b) - ekBoff * eCa_b * 1000000) * 0.001
- d(eNa_i)/dt = eI_Natotm / (F * evol_i) * (-1000)
- d(eK_i)/dt = eI_Ktotm / (F * evol_i) * (-1000)
- eI_tot = eI_CaCC + eI_VRAC + eI_SOC + eI_KCa + eI_K_i + eI_NaCa + eI_NaK + eI_CaP + eI_NSC
- d(eCl_i)/dt = eI_Cltotm / (z_Cl * F * evol_i) * (-1000)
- eI_NSCCa = {eA_m * ePNSCCa * z_Ca * F * (eCa_i - Ca_o * 1000000) if eV_m = 0; otherwise eA_m * ePNSCCa * z_Ca^2 * F^2 / (R * temp) * eV_m * (eCa_i - Ca_o * exp(eV_m * z_Ca * F / (R * temp) * (-1)) * 1000000) / (1 - exp(eV_m * z_Ca * F / (R * temp) * (-1)))} * 1e-06
- eI_NSCK = {eA_m * ePNSCK * z_K * F * (eK_i - K_o) if eV_m = 0; otherwise eA_m * ePNSCK * z_K^2 * F^2 / (R * temp) * eV_m * (eK_i - K_o * exp(eV_m * z_K * F / (R * temp) * (-1))) / (1 - exp(eV_m * z_K * F / (R * temp) * (-1)))}
- eI_NaCa = eg_NaCa * (eNa_i^3 * Ca_o * eFi_F - Na_o^3 * eCa_i * eFi_R * 1e-06) / (1^4 + ed_NaCa * (Na_o^3 * eCa_i + eNa_i^3 * Ca_o * 1000000) * 1e-06) / (1 + (eKmNCX / eCa_i * 1000000)^1.502)
- d(eCa_s)/dt = (eI_IP3R * (-1) + eI_SERCA - eI_ERleak) / (z_Ca * F * evol_s) / (1 + eCSQNbar * eK_CSQN / (eK_CSQN + eCa_s)^2) * 1000
- eI_K_i = eg_maxK_i * edV_i / (1 + exp((edV_i - edVh_i) / ek_K_i))
- eI_KCa = eI_SKCa + eI_IKCa
- eI_SKCa = eGSKCa * eCa_i^5 / (eKh_SKCa^5 + eCa_i^5) * (eV_m - eE_K)
- eI_IKCa = eGIKCa * eCa_i^4 / (eKh_IKCa^4 + eCa_i^4) * (eV_m - eE_K)
- eI_NaK = eI_NaKbar * K_o / (K_o + eK_mK) * eNa_i^1.5 / (eNa_i^1.5 + eK_mNa^1.5) * (eV_m + eA_NaK) / (eV_m + eB_NaK)
- eI_NaKCl_Cl = eA_m * eL_cotr * R * temp * z_Cl * F * ln(Na_o / eNa_i * K_o / eK_i * (Cl_o / eCl_i)^2) * (-0.001)
- eI_CaCC = egCaCC * eCa_i^1.89 / (eCa_i^1.89 + eKmCaCC^1.89) * (eV_m - eE_Cl)
- eI_VRAC = eg_VRAC * (eV_m - eE_Cl)

Parameters
egmaxCaCC = 37.4 nanosiemens; z_Na = 1; ePSOCNamax = 3.946e-07 cm/s; evol_i = 1.173 picoliter; enNCX = 1.502; ePNSCNamax = 5.34e-08 cm/s; ekBon = 100 1/(mM*ms); eIP3 = 0 mM; eI_IP3Rmax = 4.67e+06 picoampere/mM; eB_NaK = 300 mV; eKh_IKCa = 740 nM; ed_NaCa = 0.0003043
egamma = 0.4834; eI_CaPbar = 2.67 picoampere; eK_i = 128 mM; eCl_i = 86.8 mM; z_K = 1; Cl_o = 129 mM; eA_NaK = 135.1 mV; eK3IP3 = 1 uM; eK_mCaP = 260 nM; eK_CSQN = 0.8 mM; etau_IP3 = 5000 ms; ePSOCCa = 1.15e-07 cm/s
eKdSOC = 0.0002 mM; ePNSCCa = 2.4e-08 cm/s; eKh_SKCa = 237.1 nM; eK_mNa = 14.52 mM; eG_K_i = 0.1423 nanosiemens/mM^.5; eCSQNbar = 15 mM; eGIKCa = 1.72 nanosiemens; eC_m = 14 picofarad; eI_SERCAmax = 0.88 picoampere; esCaCC = 132 mV; enNSC = 1.6; R = 8341 millijoule/(mol*K)
temp = 293 K; F = 96487 coulomb/mol; K_o = 5 mM; eCa_s = 2.25 mM; eL_cotr = 3.2e-09 mmol^2/(J*s*cm^2); eKmCaCC = 287 nM; eBT = 0.12 mM; ekERleak = 0.0176 picoampere/mM^2; eKmNCX = 0.5016 mM; eCa_i = 70 nM; evol_ca = 0.912 picoliter; Ca_o = 2 mM
eg_NaCa = 1.99 picoampere; ekBoff = 0.3 1/ms; eCa_b mM; ek_K_i = 7.084 mV; z_Cl = -1; eE05CaCC = 662 mV; eQGIP3 = 0 mM/ms; eGSKCa = 0.62 nanosiemens; eKSOCact = 0.47 mM; ekDIP3 = 0.002 1/ms; egCaCC nanosiemens; z_Ca = 2
ePNSCK = 4.9e-08 cm/s; eK_mK = 1.32 mM; eg_VRAC = 0.381 nanosiemens; N_Av = 6.022e+23 1/mol; eaSOCact = 0.083; eI_NaKbar = 20.2 picoampere; edVh_i = 39.42 mV; eKh_SERCA = 150 nM; eV_m = -20.1 mV; eKdNSC = 1.1 mM; eK2IP3R = 1.6 uM; eNa_i = 8.33 mM
Na_o = 140 mM; evol_s = 0.335 picoliter

Initial assignments
- egCaCC = egmaxCaCC / (1 + exp((eV_m - eE05CaCC) / esCaCC * (-1)))
- eCa_b = ekBon * eCa_i / (ekBon * eCa_i + ekBoff * 1000000) * eBT